Type: protein
Organism: Homo sapiens

Targets:
1. [this protein] up-regulates the activity of FLNA by phosphorylation at Ser2152. PMID 30568657
2. [this protein] up-regulates [this protein] by phosphorylation at Ser282. PMID 16314523
3. [this protein] down-regulates the quantity of ULK1 by phosphorylation at Ser495. PMID 35670107

Regulator: STK38L
Identifier: Q9Y2H1
Protein name: Serine/threonine-protein kinase 38-like